Organism: Homo sapiens

Complexes listed under this subunit:
[this subunit] x2 [PDB; PDB:7zml, PDB:7zmt, PDB:5lb3, PDB:7zmn, PDB:7zmp, PDB:8rl5, PDB:7zmr, PDB:7zmv]

Subunit: RECQL5